Transcription factor: SP100 (SP100 nuclear body protein)
Species: Homo sapiens
Database: TRRUST v2
Content: regulatory links found by sentence-based text mining and checked by hand

Repressed targets (1):
- ETS1 (ETS proto-oncogene 1, transcription factor): PMID 15247905
